Reaction: Diphosphate + GMP <-> Guanine + 5-Phospho-alpha-D-ribose 1-diphosphate (SABIO-RK)
Pathways: Metabolic pathways; Purine metabolism
KEGG Reaction: R01229
MetaNetX Reaction: MNXR145112
Rhea Reaction: 25427
MetaCyc Reaction: GUANPRIBOSYLTRAN-RXN

Escherichia coli: xanthine phosphoribosyltransferase (EC 2.4.2.22), gpt (P0A9M5). Source: Crystal structure of Escherichia coli xanthine phosphoribosyltransferase (PMID 9100006).
  - 5-Phospho-alpha-D-ribose 1-diphosphate + Guanine => GMP + Diphosphate; cofactor Mg2+; recombinant; 25 °C; concentration(5-Phospho-alpha-D-ribose 1-diphosphate) 0.0017 M, kcat 112 ± 1.5 s^-1, concentration(Mg2+) 0.1 M, kcat/Km(Guanine) 2.6e+07 ± 2.2e+06 M^-1 s^-1, Km(Guanine) 4.3e-06 ± 3e-07 M
  - 5-Phospho-alpha-D-ribose 1-diphosphate + Guanine => Diphosphate + GMP; cofactor Mg2+; recombinant; 25 °C; concentration(Mg2+) 0.1 M, Km(5-Phospho-alpha-D-ribose 1-diphosphate) 0.000139 ± 1.6e-05 M, kcat 112 ± 2 s^-1, concentration(Guanine) 7.29e-05 M, kcat/Km(5-Phospho-alpha-D-ribose 1-diphosphate) 8.1e+06 ± 1e+06 M^-1 s^-1
Giardia lamblia: Pentosyltransferases (EC 2.4.2). Source: Role of the flexible loop of hypoxanthine-guanine-xanthine phosphoribosyltransferase from Tritrichomonas foetus in enzyme catalysis (PMID 11284686).
  - 5-Phospho-alpha-D-ribose 1-diphosphate + Guanine => GMP + Diphosphate; rate law Sequential ordered Bi Bi; recombinant; pH 7, 37 °C; kcat 76.7 ± 2.5 s^-1, Km(Guanine) 1.64e-05 ± 1.8e-06 M, Km(5-Phospho-alpha-D-ribose 1-diphosphate) 2.65e-05 ± 2.2e-06 M
  - 5-Phospho-alpha-D-ribose 1-diphosphate + Guanine => GMP + Diphosphate
  - Guanine + 5-Phospho-alpha-D-ribose 1-diphosphate => Diphosphate + GMP
Homo sapiens: hypoxanthine phosphoribosyltransferase (EC 2.4.2.8). Source: Unusual substrate specificity of a chimeric hypoxanthine-guanine phosphoribosyltransferase containing segments from the Plasmodium falciparum and human enzymes (PMID 10833458).
  - Guanine + 5-Phospho-alpha-D-ribose 1-diphosphate => Diphosphate + GMP; kcat 0.013 s^-1, concentration(Guanine) 2.5e-06 to 0.0001 M, concentration(5-Phospho-alpha-D-ribose 1-diphosphate) 0.003 M, Km(Guanine) 1.141e-06 M, kcat/Km(Guanine) 1.1e+04 M^-1 s^-1
  - 5-Phospho-alpha-D-ribose 1-diphosphate + Guanine => Diphosphate + GMP; concentration(Guanine) 0.0001 M, kcat 0.013 s^-1, concentration(5-Phospho-alpha-D-ribose 1-diphosphate) 0.0001 to 0.003 M, Km(5-Phospho-alpha-D-ribose 1-diphosphate) 0.0003181 M, kcat/Km(5-Phospho-alpha-D-ribose 1-diphosphate) 40.8 M^-1 s^-1
Homo sapiens: hypoxanthine phosphoribosyltransferase (EC 2.4.2.8), HPRT1 (P00492). Source: Unusual substrate specificity of a chimeric hypoxanthine-guanine phosphoribosyltransferase containing segments from the Plasmodium falciparum and human enzymes (PMID 10833458).
  - GMP + Diphosphate => 5-Phospho-alpha-D-ribose 1-diphosphate + Guanine; rate law Michaelis-Menten; recombinant; pH 7.4, 30 °C; concentration(Guanine) 0 to 0.0001 M, kcat 10.48 s^-1, concentration(5-Phospho-alpha-D-ribose 1-diphosphate) 0.001 M, kcat/Km(Guanine) 2.311e+06 M^-1 s^-1, Km(Guanine) 4.533e-06 M
  - GMP + Diphosphate => 5-Phospho-alpha-D-ribose 1-diphosphate + Guanine; rate law Michaelis-Menten; recombinant; pH 7.4, 30 °C; concentration(Guanine) 0.0001 M, kcat 10.48 s^-1, kcat/Km(5-Phospho-alpha-D-ribose 1-diphosphate) 1.43e+05 M^-1 s^-1, Km(5-Phospho-alpha-D-ribose 1-diphosphate) 7.31e-05 M, concentration(5-Phospho-alpha-D-ribose 1-diphosphate) 0 to 0.001 M
Leishmania tarentolae: hypoxanthine phosphoribosyltransferase (EC 2.4.2.8).
  - Guanine + 5-Phospho-alpha-D-ribose 1-diphosphate => GMP + Diphosphate; recombinant; pH 7.4, 25 °C; concentration(Guanine) 3e-06 to 4e-05 M, Km(Guanine) 2.8e-06 M, Vmax 1.817e-07 mol/s, concentration(5-Phospho-alpha-D-ribose 1-diphosphate) 0.001 M
  - 5-Phospho-alpha-D-ribose 1-diphosphate + Guanine => Diphosphate + GMP; recombinant; pH 7.4, 25 °C; concentration(5-Phospho-alpha-D-ribose 1-diphosphate) 1e-05 to 0.001 M, Vmax 1.817e-07 mol/s, concentration(Guanine) 4e-05 M, Km(5-Phospho-alpha-D-ribose 1-diphosphate) 0.0001271 M
Rattus norvegicus: hypoxanthine phosphoribosyltransferase (EC 2.4.2.8).
  - Guanine + 5-Phospho-alpha-D-ribose 1-diphosphate => Diphosphate + GMP; rate law Michaelis-Menten; 37 °C; Km(Guanine) 7e-06 to 9e-06 M, concentration(Guanine) 2e-06 to 2e-05 M, Vmax 1e-12 to 1.833e-12 mol/s
  - Guanine + 5-Phospho-alpha-D-ribose 1-diphosphate => Diphosphate + GMP; rate law Michaelis-Menten; pH 7.4, 37 °C; Vmax 1.667e-10 to 3.333e-10 mol/s, Km(Guanine) 1.1e-06 to 1.5e-06 M, concentration(5-Phospho-alpha-D-ribose 1-diphosphate) 0.0005 M, concentration(Guanine) 3.5e-07 to 4.25e-06 M
  - 5-Phospho-alpha-D-ribose 1-diphosphate + Guanine => Diphosphate + GMP; rate law Competitive inhibition; 37 °C; concentration(Hypoxanthine) 0 to 2e-05 M, concentration(Guanine) 2e-06 to 2e-05 M, Ki(Hypoxanthine) 8e-06 M
  - Guanine + 5-Phospho-alpha-D-ribose 1-diphosphate => GMP + Diphosphate; rate law Competitive inhibition; 37 °C; concentration(Guanine) 2e-06 to 2e-05 M, concentration(Guanosine) 0 to 0.0005 M, Ki(Guanosine) 6e-05 M
  - 5-Phospho-alpha-D-ribose 1-diphosphate + Guanine => Diphosphate + GMP; rate law Competitive inhibition; 37 °C; concentration(Inosine) 0 to 0.0005 M, concentration(Guanine) 2e-06 to 2e-05 M, Ki(Inosine) 7e-05 M
  - 5-Phospho-alpha-D-ribose 1-diphosphate + Guanine => GMP + Diphosphate; rate law Competitive inhibition; 37 °C; Ki(Cytidine) 0.0015 M, concentration(Guanine) 2e-06 to 2e-05 M
  - Guanine + 5-Phospho-alpha-D-ribose 1-diphosphate => GMP + Diphosphate; rate law Competitive inhibition; 37 °C; Ki(Uridine) 0.00025 M, concentration(Guanine) 2e-06 to 2e-05 M
  - 5-Phospho-alpha-D-ribose 1-diphosphate + Guanine => GMP + Diphosphate; rate law Competitive inhibition; 37 °C; concentration(Guanine) 2e-06 to 2e-05 M, Ki(Deoxyguanosine) 7.5e-05 M
  - 5-Phospho-alpha-D-ribose 1-diphosphate + Guanine => Diphosphate + GMP; rate law Competitive inhibition; 37 °C; concentration(Guanine) 2e-06 to 2e-05 M, Ki(Deoxyadenosine) 7e-05 M
Rattus norvegicus: hypoxanthine phosphoribosyltransferase (EC 2.4.2.8), Hprt1 (P27605). Source: Purine and pyrimidine transport by cultured Novikoff cells. Specificities and mechanism of transport and relationship to phosphoribosylation (PMID 168203).
  - Guanine + 5-Phospho-alpha-D-ribose 1-diphosphate => Diphosphate + GMP; tissue Novikoff hepatoma cell; inhibited by Adenosine; rate law Competitive inhibition; 37 °C; Ki(Adenosine) 0.00016 M, concentration(Guanine) 2e-06 to 2e-05 M
  - Guanine + 5-Phospho-alpha-D-ribose 1-diphosphate => GMP + Diphosphate; tissue Novikoff hepatoma cell; inhibited by Deoxyinosine; rate law Competitive inhibition; 37 °C; concentration(Guanine) 2e-06 to 2e-05 M, Ki(Deoxyinosine) 2.7e-05 M
  - Guanine + 5-Phospho-alpha-D-ribose 1-diphosphate => Diphosphate + GMP; tissue Novikoff hepatoma cell; inhibited by Dipyridamole; rate law Competitive inhibition; 37 °C; concentration(Dipyridamole) 0 to 2e-06 M, Ki(Dipyridamole) 2e-07 M, concentration(Guanine) 2e-06 to 2e-05 M
  - 5-Phospho-alpha-D-ribose 1-diphosphate + Guanine => Diphosphate + GMP; tissue Novikoff hepatoma cell; inhibited by Cytochalasin B; rate law Competitive inhibition; 37 °C; Ki(Cytochalasin B) 4e-06 M, concentration(Cytochalasin B) 0 to 2e-05 M, concentration(Guanine) 2e-06 to 2e-05 M
  - 5-Phospho-alpha-D-ribose 1-diphosphate + Guanine => Diphosphate + GMP; tissue Novikoff hepatoma cell; rate law Michaelis-Menten; 37 °C; concentration(Guanine) 2e-06 to 2e-05 M, Vmax 1.667e-12 mol/s, Km(Guanine) 8e-06 M
  - 5-Phospho-alpha-D-ribose 1-diphosphate + Guanine => Diphosphate + GMP; tissue Novikoff hepatoma cell; rate law Michaelis-Menten; 37 °C; Vmax 4.167e-13 mol/s, Km(Guanine) 8e-06 M, concentration(Guanine) 2e-06 to 2e-05 M
Saccharomyces cerevisiae: hypoxanthine phosphoribosyltransferase (EC 2.4.2.8).
  - Guanine + 5-Phospho-alpha-D-ribose 1-diphosphate => Diphosphate + GMP; rate law Michaelis-Menten; pH 8.5, 30 °C; Km(Guanine) 1.8e-05 M, concentration(5-Phospho-alpha-D-ribose 1-diphosphate) 0.0005 M, concentration(Guanine) 0 to 0.0001 M, Vmax 0.0001633 katal g^-1
  - Guanine + 5-Phospho-alpha-D-ribose 1-diphosphate => Diphosphate + GMP; rate law Competitive inhibition; pH 8.5, 30 °C; concentration(Guanine) 0 to 0.0001 M, Km(Guanine) 1.8e-05 M, Ki(Hypoxanthine) 2.3e-05 M, Vmax 0.0001633 katal g^-1, concentration(5-Phospho-alpha-D-ribose 1-diphosphate) 0.0005 M
  - Guanine + 5-Phospho-alpha-D-ribose 1-diphosphate => Diphosphate + GMP; rate law Ordered Bi Bi; pH 7.4, 38 °C; concentration(5-Phospho-alpha-D-ribose 1-diphosphate) 3.9e-05 to 0.000154 M, Vmax 1.067e-05 ± 1.167e-06 mol s^-1 g^-1, concentration(Guanine) 1.2e-05 to 4.6e-05 M, Ki(5-Phospho-alpha-D-ribose 1-diphosphate) 5.2e-05 ± 1.5e-05 M, Km(5-Phospho-alpha-D-ribose 1-diphosphate) 5e-05 ± 5e-06 M, Km(Guanine) 4.1e-05 ± 3e-06 M
  - 5-Phospho-alpha-D-ribose 1-diphosphate + Guanine => Diphosphate + GMP; rate law Substrate inhibition; pH 7.4, 38 °C; Vmax 1.067e-05 ± 1.167e-06 mol s^-1 g^-1, concentration(Guanine) 1.2e-05 to 4.6e-05 M, concentration(5-Phospho-alpha-D-ribose 1-diphosphate) 3.9e-05 to 0.000154 M, Ki(Guanine) 2.3e-05 ± 4e-06 M
Thermoanaerobacter tengcongensis: hypoxanthine phosphoribosyltransferase (EC 2.4.2.8), Hpt (Q8R7L0). Source: Cloning, purification, and characterization of thermostable hypoxanthine-guanine phosphoribosyltransferase from Thermoanaerobacter tengcongensis (PMID 14965769).
  - 5-Phospho-alpha-D-ribose 1-diphosphate + Guanine => Diphosphate + GMP; rate law Michaelis-Menten; recombinant; pH 7.4, 25 °C; kcat 2.04 s^-1, Km(Guanine) 3.6e-06 M, kcat/Km(Guanine) 5.6e+05 M^-1 s^-1, concentration(5-Phospho-alpha-D-ribose 1-diphosphate) 0.0005 M, concentration(Guanine) 1e-05 to 5e-05 M
  - Guanine + 5-Phospho-alpha-D-ribose 1-diphosphate => Diphosphate + GMP; rate law Michaelis-Menten; recombinant; pH 7.4, 37 °C; concentration(5-Phospho-alpha-D-ribose 1-diphosphate) 0.0005 M, Km(Guanine) 4.2e-06 M, kcat 3.98 s^-1, concentration(Guanine) 1e-05 to 5e-05 M, kcat/Km(Guanine) 9.4e+05 M^-1 s^-1
  - 5-Phospho-alpha-D-ribose 1-diphosphate + Guanine => GMP + Diphosphate; rate law Michaelis-Menten; recombinant; pH 7.4, 50 °C; Km(Guanine) 3.2e-06 M, concentration(Guanine) 1e-05 to 5e-05 M, concentration(5-Phospho-alpha-D-ribose 1-diphosphate) 0.0005 M, kcat/Km(Guanine) 2.54e+06 M^-1 s^-1, kcat 8.16 s^-1
  - 5-Phospho-alpha-D-ribose 1-diphosphate + Guanine => GMP + Diphosphate; rate law Michaelis-Menten; recombinant; pH 7.4, 25 °C; concentration(5-Phospho-alpha-D-ribose 1-diphosphate) 4e-05 to 0.00014 M, Km(5-Phospho-alpha-D-ribose 1-diphosphate) 0.000125 M, kcat/Km(5-Phospho-alpha-D-ribose 1-diphosphate) 1.6e+04 M^-1 s^-1, kcat 2.04 s^-1, concentration(Guanine) 0.0001 M
  - Guanine + 5-Phospho-alpha-D-ribose 1-diphosphate => GMP + Diphosphate; rate law Michaelis-Menten; recombinant; pH 7.4, 37 °C; kcat/Km(5-Phospho-alpha-D-ribose 1-diphosphate) 3.4e+04 M^-1 s^-1, Km(5-Phospho-alpha-D-ribose 1-diphosphate) 0.000116 M, concentration(5-Phospho-alpha-D-ribose 1-diphosphate) 4e-05 to 0.00014 M, concentration(Guanine) 0.0001 M, kcat 3.98 s^-1
  - 5-Phospho-alpha-D-ribose 1-diphosphate + Guanine => Diphosphate + GMP; rate law Michaelis-Menten; recombinant; pH 7.4, 50 °C; concentration(Guanine) 0.0001 M, kcat/Km(5-Phospho-alpha-D-ribose 1-diphosphate) 7.3e+04 M^-1 s^-1, kcat 8.16 s^-1, Km(5-Phospho-alpha-D-ribose 1-diphosphate) 0.000112 M, concentration(5-Phospho-alpha-D-ribose 1-diphosphate) 4e-05 to 0.00014 M
Tritrichomonas foetus: Pentosyltransferases (EC 2.4.2), HPT (P51900). Source: Role of the flexible loop of hypoxanthine-guanine-xanthine phosphoribosyltransferase from Tritrichomonas foetus in enzyme catalysis (PMID 11284686).
  - Guanine + 5-Phospho-alpha-D-ribose 1-diphosphate => GMP + Diphosphate; rate law Sequential ordered Bi Bi; recombinant; pH 7, 37 °C; Km(Guanine) 2.4e-06 ± 7e-07 M, kcat 2.5 ± 0.2 s^-1, Km(5-Phospho-alpha-D-ribose 1-diphosphate) 4.6e-05 ± 7.2e-06 M
  - 5-Phospho-alpha-D-ribose 1-diphosphate + Guanine => GMP + Diphosphate
  - 5-Phospho-alpha-D-ribose 1-diphosphate + Guanine => Diphosphate + GMP
  - Guanine + 5-Phospho-alpha-D-ribose 1-diphosphate => Diphosphate + GMP
Trypanosoma cruzi: hypoxanthine phosphoribosyltransferase (EC 2.4.2.8), HGPRTase (Q27796). Source: Steady-state kinetics of the hypoxanthine phosphoribosyltransferase from Trypanosoma cruzi (PMID 15210120).
  - GMP + Diphosphate => 5-Phospho-alpha-D-ribose 1-diphosphate + Guanine; rate law Sequential ordered forming a dead end complex; pH 7.5, 37 °C; kcat/Km(Diphosphate) 4400 M^-1 s^-1, Km(GMP) 2.94e-05 ± 3.6e-06 M, kcat/Km(GMP) 3000 M^-1 s^-1, kcat 0.091 ± 0.004 s^-1, concentration(Diphosphate) 1.56e-05 to 0.0005 M, concentration(GMP) 1.56e-05 to 0.00025 M, Km(Diphosphate) 2.18e-05 ± 1.14e-05 M
  - 5-Phospho-alpha-D-ribose 1-diphosphate + Guanine => Diphosphate + GMP; rate law Sequential ordered forming a dead end complex; pH 7.5, 37 °C; concentration(Guanine) 8.75e-06 to 7e-05 M, Km(Guanine) 1.24e-05 ± 1e-06 M, kcat 32.55 ± 0.35 s^-1, Km(5-Phospho-alpha-D-ribose 1-diphosphate) 3.18e-05 ± 4.5e-06 M, kcat/Km(Guanine) 2.65e+06 M^-1 s^-1, concentration(5-Phospho-alpha-D-ribose 1-diphosphate) 2e-05 to 0.000215 M, kcat/Km(5-Phospho-alpha-D-ribose 1-diphosphate) 1.01e+06 M^-1 s^-1
  - Diphosphate + GMP => Guanine + 5-Phospho-alpha-D-ribose 1-diphosphate; Kd(Diphosphate) 1.8e-06 M, Kd(GMP) 5.24e-05 M, concentration(GMP) 5e-05 to 0.003 M, concentration(Diphosphate) 5e-05 to 0.003 M, concentration(Enzyme) 0.75 mg/ml
  - 5-Phospho-alpha-D-ribose 1-diphosphate + Guanine => GMP + Diphosphate; rate law Competitive product inhibition; pH 7.5, 37 °C; concentration(5-Phospho-alpha-D-ribose 1-diphosphate) 1e-05 to 0.00032 M, Ki(GMP) 1.97e-05 ± 1.7e-06 M, concentration(GMP) 0 to 0.0001 M, concentration(Guanine) 2.25e-05 M
  - 5-Phospho-alpha-D-ribose 1-diphosphate + Guanine => GMP + Diphosphate; rate law Competitive product inhibition; pH 7.5, 37 °C; concentration(Guanine) 2.25e-05 M, concentration(5-Phospho-alpha-D-ribose 1-diphosphate) 1e-05 to 0.00032 M, Ki(Diphosphate) 9.33e-05 ± 5.2e-06 M, concentration(Diphosphate) 0 to 0.0002 M
  - Guanine + 5-Phospho-alpha-D-ribose 1-diphosphate => GMP + Diphosphate; rate law Uncompetitive product inhibition; pH 7.5, 37 °C; concentration(5-Phospho-alpha-D-ribose 1-diphosphate) 8e-05 M, Ki(Diphosphate) 0.000302 ± 1.03e-05 M, concentration(Guanine) 2.8e-06 to 9e-05 M, concentration(Diphosphate) 0 to 0.0004 M
  - Guanine + 5-Phospho-alpha-D-ribose 1-diphosphate => Diphosphate + GMP; rate law Noncompetitive product inhibition; pH 7.5, 37 °C; concentration(5-Phospho-alpha-D-ribose 1-diphosphate) 8e-05 M, concentration(Guanine) 2.8e-06 to 9e-05 M, Ki(GMP) 0.0001 ± 1.01e-05 M, concentration(GMP) 0 to 0.0002 M
  - Diphosphate + GMP => Guanine + 5-Phospho-alpha-D-ribose 1-diphosphate; rate law Competitive product inhibition; pH 7.5, 37 °C; Ki(5-Phospho-alpha-D-ribose 1-diphosphate) 4.23e-07 ± 5.6e-08 M, concentration(GMP) 1.56e-05 to 0.0005 M, concentration(5-Phospho-alpha-D-ribose 1-diphosphate) 0 to 1e-05 M, concentration(Diphosphate) 4.25e-05 M
  - Diphosphate + GMP => 5-Phospho-alpha-D-ribose 1-diphosphate + Guanine; rate law Competitive product inhibition; pH 7.5, 37 °C; concentration(GMP) 5.75e-05 M, concentration(5-Phospho-alpha-D-ribose 1-diphosphate) 0 to 1e-05 M, concentration(Diphosphate) 1.56e-05 to 0.0005 M, Ki(5-Phospho-alpha-D-ribose 1-diphosphate) 2.98e-07 ± 3.8e-08 M
  - Guanine + 5-Phospho-alpha-D-ribose 1-diphosphate => GMP + Diphosphate; concentration(Enzyme) 0.75 mg/ml, concentration(5-Phospho-alpha-D-ribose 1-diphosphate) 5e-05 to 0.003 M, Kd(5-Phospho-alpha-D-ribose 1-diphosphate) 3.23e-05 M, Kd(Guanine) 7e-07 M, concentration(Guanine) 5e-05 to 0.003 M